Organism: Homo sapiens

Regulation collected from pathway and interaction resources:
1. ERBB3 (Receptor tyrosine-protein kinase erbB-3) acts on [this gene product] [CellPhoneDB, HINT, HPMR, HPRD, PhosphoPoint; PMID 15358134, 9168115, 9168114]
2. ERBB4 (Receptor tyrosine-protein kinase erbB-4) acts on [this gene product] [CellCall, HINT, HPRD, PhosphoPoint, Wang; PMID 15358134, 9168115, 9168114]

Intercellular roles and location: cell surface, cell surface ligand, ecm, extracellular, intracellular, ligand, plasma membrane transmembrane, secreted, transmembrane, transmembrane predicted
SignaLink pathways: Receptor tyrosine kinase

Target: NRG2
Identifier: O14511
Protein name: Pro-neuregulin-2, membrane-bound isoform